MNXR174800: ATP phosphohydrolase (disaccharide-importing)

Reaction: H(+) [side 1] + ADP [side 1] + Oligosaccharides [side 1] + phosphate [side 1] = ATP [side 1] + Oligosaccharides [side 2] + H2O [side 1]
Mass and charge balanced. Transport between compartments.
Compounds:
- H(+) (MNXM1; mnx:PROTON), H, charge 1, SMILES [H+]
- ADP (MNXM40333; chebi:456216), C10H12N5O10P2, charge -3, SMILES NC1=NC=NC2=C1N=CN2[C@@H]1O[C@H](COP(=O)([O-])OP(=O)([O-])[O-])[C@@H](O)[C@H]1O
- Oligosaccharides (MNXM727758; seedM:cpd27724)
- phosphate (MNXM9; chebi:43474), HO4P, charge -2, SMILES [H]OP(=O)([O-])[O-]
- ATP (MNXM3; chebi:30616), C10H12N5O13P3, charge -4, SMILES NC1=NC=NC2=C1N=CN2[C@@H]1O[C@H](COP(=O)([O-])OP(=O)([O-])OP(=O)([O-])[O-])[C@@H](O)[C@H]1O
- H2O (WATER; mnx:WATER), H2O, charge 0, SMILES [H]O[H]
EC numbers: 3.6.3.18 (Transferred entry: 7.5.2.2)

The same reaction in each source database:
- ModelSEED rxn18480 (ATP phosphohydrolase (disaccharide-importing); 3.6.3.18-RXN.ce; oligosaccharide-transporting ATPase): H2O [inside] + ATP [inside] + Oligosaccharides [outside] = ADP [inside] + Phosphate [inside] + H+ [inside] + Oligosaccharides [inside]
